Caption: PKC signaling hypothesis to explain stress-induced prefrontal cortical pyramidal cell structural modulation and PFC-dependent cognitive impairments. Stress causes noradrenergic hyper-sensitization and PKC activation through the α1R/Gq/PLC pathway. Activated PKC phosphorylates MARCKS, and phospho-MARCKS induces dendritic spine loss or shrinkage. This is one plausible mechanism via which PKC inhibition can protect against stress-induced prefrontal cortical structural modification. Structural connectivity is the foundation for PFC-dependent cognitive function; thus, PKC blockage, which prevents stress-induced structural changes, rescues the stress-induced cognitive impairments. Dotted lines indicate that the pathway from PKC to cognitive impairment may occur independently from, although in a manner correlated with, structural modification of pyramidal cells.
Paper: A role for PKC in mediating stress-induced prefrontal cortical structural plasticity and cognitive function. Guang Chen, et al. Proc Natl Acad Sci U S A. 2009 Oct 20;106(42):17613-17614. PMC2764949, F1
Pathway figure: PKC signaling hypothesis to explain stress-induced prefrontal cortical pyramidal cell structural modulation and PFC-dependent cognitive impairments
